Cofactor and Prosthetic Group Biosynthesis in Escherichia coli 042 (part 2 of 2)
Subsystem of iEC042_1314, a genome-scale metabolic model of Escherichia coli 042. It holds 227 reactions and 179 genes.

108. Coproporphyrinogen oxidase (O2 required), EC 1.3.3.3
   Coproporphyrinogen III + 2 H+ + O2 => 2 CO2 + 2 H2O + Protoporphyrinogen IX  (cytosol)
   Genes: hemF [EC042_2644]

109. Protoporphyrinogen oxidase (aerobic), EC 1.3.3.4
   1.5 O2 + Protoporphyrinogen IX => 3 H2O + Protoporphyrin  (cytosol)
   Genes: hemG [EC042_4228]

110. Protoporphyrinogen oxidase (anaerobic), EC 1.3.3.4
   3 Fumarate + Protoporphyrinogen IX => Protoporphyrin + 3 Succinate  (cytosol)
   Genes: hemG [EC042_4228]

111. Oxygen Independent coproporphyrinogen-III oxidase, EC 1.3.98.3, 1.3.99.22
   2 S-Adenosyl-L-methionine + Coproporphyrinogen III => 2 CO2 + 2 5'-Deoxyadenosine + 2 L-Methionine + Protoporphyrinogen IX  (cytosol)
   Genes: hemN [EC042_4240]

112. O-Phospho-4-hydroxy-L-threonine:2-oxoglutarate aminotransferase, EC 2.6.1.52
   L-Glutamate + 2-Oxo-3-hydroxy-4-phosphobutanoate <=> 2-Oxoglutarate + O-Phospho-4-hydroxy-L-threonine  (cytosol)
   Genes: serC [EC042_0997]

113. 2-succinyl-5-enolpyruvyl-6-hydroxy-3-cyclohexene-1-carboxylate synthase, EC 2.2.1.9
   2-Oxoglutarate + H+ + Isochorismate => 2-succinyl-5-enolpyruvyl-6-hydroxy-3-cyclohexene-1-carboxylate + CO2  (cytosol)
   Genes: menD [EC042_2508]

114. 2-succinyl-6-hydroxy-2,4-cyclohexadiene 1-carboxylate synthase, EC 4.2.99.20
   2-succinyl-5-enolpyruvyl-6-hydroxy-3-cyclohexene-1-carboxylate => 2-Succinyl-6-hydroxy-2,4-cyclohexadiene-1-carboxylate + Pyruvate  (cytosol)
   Genes: EC042_2507

115. 4-Hydroxy-L-threonine synthase, EC 4.2.3.1
   H2O + O-Phospho-4-hydroxy-L-threonine => 4-Hydroxy-L-threonine + Phosphate  (cytosol)
   Genes: thrC [EC042_0003]

116. 4-Hydroxy-L-threonine kinase, EC 2.7.1
   4-Hydroxy-L-threonine + ATP => ADP + H+ + O-Phospho-4-hydroxy-L-threonine  (cytosol)
   Genes: thrB [EC042_0002]

117. Acyl-carrier protein synthase, EC 2.7.8.7
   Apoprotein + CoA => Acyl carrier protein + H+ + Adenosine 3',5'-bisphosphate  (cytosol)
   Genes: acpT [EC042_3755] or acpS [EC042_2767]

118. L-aspartate oxidase
   L-Aspartate + Ubiquinone-8 => H+ + Iminoaspartate + Ubiquinol-8  (cytosol)
   Genes: nadB [EC042_2778]

119. Quinolinate synthase, EC 2.5.1.72
   Dihydroxyacetone phosphate + Iminoaspartate => 2 H2O + Phosphate + Quinolinate  (cytosol)
   Genes: nadA [EC042_0770]

120. Nicotinate-nucleotide diphosphorylase (carboxylating), EC 2.4.2.19
   2 H+ + 5-Phospho-alpha-D-ribose 1-diphosphate + Quinolinate => CO2 + Nicotinate D-ribonucleotide + Diphosphate  (cytosol)
   Genes: nadC [EC042_0108]

121. Nicotinate-nucleotide dimethylbenzimidazole phosphoribosyltransferase, EC 2.4.2.21
   5,6-Dimethylbenzimidazole + Nicotinate D-ribonucleotide => N1-(5-Phospho-alpha-D-ribosyl)-5,6-dimethylbenzimidazole + H+ + Nicotinate  (cytosol)
   Genes: cobT [EC042_2229]

122. Alpha-ribazole 5-phosphate phosphatase, EC 3.1.3.73
   N1-(5-Phospho-alpha-D-ribosyl)-5,6-dimethylbenzimidazole + H2O => Phosphate + N1-(alpha-D-ribosyl)-5,6-dimethylbenzimidazole  (cytosol)
   Genes: cobC [EC042_0673]

123. Adenosylcobalamin 5'-phosphate synthase, EC 2.7.8.26
   Adenosine-GDP-cobinamide + N1-(alpha-D-ribosyl)-5,6-dimethylbenzimidazole => Adenosylcobalamin + GMP + H+  (cytosol)
   Genes: cobS [EC042_2230]

124. Cob(I)alamin adenosyltransferase, EC 2.5.1.17
   ATP + Cob(I)alamin + H+ <=> Adenosylcobalamin + Inorganic triphosphate  (cytosol)
   Genes: btuR [EC042_1395]

125. Cobinamide adenyltransferase, EC 2.5.1.17
   ATP + Cobinamide + H+ <=> Adenosyl cobinamide + Inorganic triphosphate  (cytosol)
   Genes: btuR [EC042_1395]

126. Adenosyl cobinamide kinase, EC 2.7.1.156
   Adenosyl cobinamide + ATP => Adenosyl cobinamide phosphate + ADP + H+  (cytosol)
   Genes: cobU [EC042_2231]

127. Adenosyl cobinamide phosphate guanyltransferase, EC 2.7.7.62
   Adenosyl cobinamide phosphate + GTP + H+ => Adenosine-GDP-cobinamide + Diphosphate  (cytosol)
   Genes: cobU [EC042_2231]

128. Adenosylcobalamin phosphate synthase
   N1-(5-Phospho-alpha-D-ribosyl)-5,6-dimethylbenzimidazole + Adenosine-GDP-cobinamide => Adenosylcobalamin-phosphate + GMP + H+  (cytosol)
   Genes: cobS [EC042_2230]

129. Adenosylcobalamin phosphate phosphatase
   Adenosylcobalamin-phosphate [cytosol] + H2O [periplasm] => Adenosylcobalamin [cytosol] + Phosphate [periplasm]
   Genes: cobC [EC042_0673]

130. Nicotinic acid mononucleotide pyrophosphorylase, EC 6.3.4.21
   ATP + H2O + Nicotinate + 5-Phospho-alpha-D-ribose 1-diphosphate => ADP + Nicotinate D-ribonucleotide + Phosphate + Diphosphate  (cytosol)
   Genes: pncB [EC042_1022]

131. L-aspartate oxidase
   L-Aspartate + Menaquinone 8 => H+ + Iminoaspartate + Menaquinol 8  (cytosol)
   Genes: nadB [EC042_2778]

132. L-aspartate oxidase, EC 1.5.99
   L-Aspartate + Fumarate => H+ + Iminoaspartate + Succinate  (cytosol)
   Genes: nadB [EC042_2778]

133. 4-amino-2-methyl-5-phosphomethylpyrimidine synthetase
   5-amino-1-(5-phospho-D-ribosyl)imidazole + H2O + NAD+ => 4-Amino-2-methyl-5-phosphomethylpyrimidine + 2 Formate + 3 H+ + NADH  (cytosol)
   Genes: thiC [EC042_4361]

134. Phosphomethylpyrimidine kinase, EC 2.7.4.7
   4-Amino-2-methyl-5-phosphomethylpyrimidine + ATP => 2-Methyl-4-amino-5-hydroxymethylpyrimidine diphosphate + ADP  (cytosol)
   Genes: thiD [EC042_2335]

135. 2-Methyl-4-amino-5-hydroxymethylpyrimidine diphosphatase
   2-Methyl-4-amino-5-hydroxymethylpyrimidine diphosphate + H2O => 4-Amino-2-methyl-5-phosphomethylpyrimidine + H+ + Phosphate  (cytosol)
   Genes: cof [EC042_0484] or EC042_1205

136. L-aspartate oxidase, EC 1.4.3.16
   L-Aspartate + O2 => Hydrogen peroxide + H+ + Iminoaspartate  (cytosol)
   Genes: nadB [EC042_2778]

137. Chorismate pyruvate lyase, EC 4.1.3.40
   Chorismate => 4-Hydroxybenzoate + Pyruvate  (cytosol)
   Genes: ubiC [EC042_4408]

138. Cyclic pyranopterin monophosphate synthase, EC 4.1.99.18
   GTP + H2O => Cyclic pyranopterin monophosphate + Diphosphate  (cytosol)
   Genes: moaA [EC042_0864] and moaC [EC042_0867]

139. 3,4-Dihydroxy-2-butanone-4-phosphate synthase, EC 4.1.99.12
   D-Ribulose 5-phosphate => 3,4-dihydroxy-2-butanone 4-phosphate + Formate + H+  (cytosol)
   Genes: ribB [EC042_3339]

140. Riboflavin synthase, EC 2.5.1.9, 2.5.1.78
   4-(1-D-Ribitylamino)-5-aminouracil + 3,4-dihydroxy-2-butanone 4-phosphate => 6,7-Dimethyl-8-(1-D-ribityl)lumazine + 2 H2O + Phosphate  (cytosol)
   Genes: ribE [EC042_1831]

141. Riboflavin synthase, EC 2.5.1.9
   2 6,7-Dimethyl-8-(1-D-ribityl)lumazine => 4-(1-D-Ribitylamino)-5-aminouracil + Riboflavin  (cytosol)
   Genes: ribH [EC042_0450]

142. Flavin reductase, EC 1.5.1.41, 1.5.1.30
   H+ + NADPH + Riboflavin => NADP+ + Reduced riboflavin  (cytosol)
   Genes: fre [EC042_4222] or (cysI [EC042_2958] and cysJ [EC042_2959])

143. Flavin reductase (NAD), EC 1.5.1.41, 1.5.1.36
   H+ + NADH + Riboflavin => NAD+ + Reduced riboflavin  (cytosol)
   Genes: fre [EC042_4222]

144. Riboflavin kinase, EC 2.7.1.26
   ATP + Riboflavin => ADP + FMN + H+  (cytosol)
   Genes: ribF [EC042_0027]

145. FMN adenylyltransferase, EC 2.7.7.2
   ATP + FMN + H+ => FAD + Diphosphate  (cytosol)
   Genes: ribF [EC042_0027]

146. FMN reductase, EC 1.5.1.41, 1.5.1.42, 1.5.1.36, 1.5.1.39, 1.5.1.-
   FMN + H+ + NADH => Reduced FMN + NAD+  (cytosol)
   Genes: ssuE [EC042_1028] or fre [EC042_4222]

147. FMN reductase, EC 1.5.1.38, 1.5.1.39, 1.5.1.-
   FMN + H+ + NADPH => Reduced FMN + NADP+  (cytosol)
   Genes: fre [EC042_4222] or ssuE [EC042_1028] or (cysI [EC042_2958] and cysJ [EC042_2959])

148. 2,3-dihydroxybenzoylserine hydrolase
   2,3-dihydroxybenzoylserine + H2O => 2,3-Dihydroxybenzoate + L-Serine  (cytosol)

149. 2,3-dihydro-2,3-dihydroxybenzoate dehydrogenase, EC 1.3.1.28
   2,3-Dihydro-2,3-dihydroxybenzoate + NAD+ <=> 2,3-Dihydroxybenzoate + H+ + NADH  (cytosol)
   Genes: entA [EC042_0634]

150. 2,3-dihydroxybenzoate adenylate synthase, EC 2.7.7.58
   2,3-Dihydroxybenzoate + ATP + H+ => (2,3-Dihydroxybenzoyl)adenylate + Diphosphate  (cytosol)
   Genes: entE [EC042_0632]

151. Enterochelin synthase
   3 (2,3-Dihydroxybenzoyl)adenylate + 3 L-seryl-AMP => 6 AMP + Enterochelin + 9 H+  (cytosol)
   Genes: entD [EC042_0620]

152. (L-seryl)adenylate synthase
   ATP + H+ + L-Serine <=> Diphosphate + L-seryl-AMP  (cytosol)
   Genes: entF [EC042_0624]

153. 1-Deoxy-D-xylulose kinase, EC 2.7.1
   ATP + 1-deoxy-D-xylulose => ADP + 1-deoxy-D-xylulose 5-phosphate + H+  (cytosol)
   Genes: xylB [EC042_3870]

154. Erythrose 4-phosphate dehydrogenase, EC 1.2.1.72
   D-Erythrose 4-phosphate + H2O + NAD+ <=> 4-Phospho-D-erythronate + 2 H+ + NADH  (cytosol)
   Genes: epd [EC042_3136] or gapA [EC042_1945]

155. Erythronate 4-phosphate (4per) dehydrogenase, EC 1.1.1.290
   4-Phospho-D-erythronate + NAD+ <=> H+ + NADH + 2-Oxo-3-hydroxy-4-phosphobutanoate  (cytosol)
   Genes: pdxB [EC042_2561]

156. FAD reductase, EC 1.5.1.37, 1.5.1.36, 1.5.1.45
   FAD + H+ + NADH => FADH2 + NAD+  (cytosol)
   Genes: fre [EC042_4222]

157. FAD reductase, EC 1.5.1.45, 1.5.1.30
   FAD + H+ + NADPH => FADH2 + NADP+  (cytosol)
   Genes: cysI [EC042_2958] and cysJ [EC042_2959]

158. Aspartate 1-decarboxylase, EC 4.1.1.15, 4.1.1.11
   L-Aspartate + H+ => Beta-Alanine + CO2  (cytosol)
   Genes: panD [EC042_0130]

159. Pantothenate synthase, EC 6.3.2.1
   Beta-Alanine + ATP + (R)-Pantoate => AMP + H+ + (R)-Pantothenate + Diphosphate  (cytosol)
   Genes: panC [EC042_0134]

160. Pantothenate kinase, EC 2.7.1.33
   ATP + (R)-Pantothenate => D-4'-Phosphopantothenate + ADP + H+  (cytosol)
   Genes: coaA [EC042_4346]

161. Phosphopantothenate-cysteine ligase, EC 6.3.2.5
   D-4'-Phosphopantothenate + CTP + L-Cysteine => N-((R)-4-Phosphopantothenoyl)-L-cysteine + CMP + H+ + Diphosphate  (cytosol)
   Genes: coaBC [EC042_3945]

162. Phosphopantothenoylcysteine decarboxylase, EC 4.1.1.36
   N-((R)-4-Phosphopantothenoyl)-L-cysteine + H+ => CO2 + Pantetheine 4'-phosphate  (cytosol)
   Genes: coaBC [EC042_3945]

163. Pantetheine-phosphate adenylyltransferase, EC 2.7.7.3
   ATP + H+ + Pantetheine 4'-phosphate => Dephospho-CoA + Diphosphate  (cytosol)
   Genes: coaD [EC042_3941]

164. Dephospho-CoA kinase, EC 2.7.1.24
   ATP + Dephospho-CoA => ADP + CoA + H+  (cytosol)
   Genes: coaE [EC042_0102]

165. Triphosphoribosyl-dephospho-CoA synthase, EC 2.4.2.52
   ATP + Dephospho-CoA => 2'-(5''-triphosphoribosyl)-3'-dephospho-CoA + Adenine  (cytosol)
   Genes: citG [EC042_0650]

166. GDP diphosphokinase, EC 2.7.6.5
   ATP + GDP => AMP + H+ + Guanosine 3',5'-bis(diphosphate)  (cytosol)
   Genes: relA [EC042_2981] or spoT [EC042_3983]

167. Guanosine-3',5'-bis(diphosphate) 3'-diphosphatase, EC 3.1.7.2
   H2O + Guanosine 3',5'-bis(diphosphate) => GDP + Diphosphate  (cytosol)
   Genes: spoT [EC042_3983]

168. Glutathione hydralase (periplasmic), EC 3.4.19.13
   Reduced glutathione + H2O => Cys Gly + L-Glutamate  (periplasm)
   Genes: ggt [EC042_3708]

169. GTP cyclohydrolase I, EC 3.5.4.16
   GTP + H2O => 2-Amino-4-hydroxy-6-(erythro-1,2,3-trihydroxypropyl)dihydropteridine triphosphate + Formate + H+  (cytosol)
   Genes: folE [EC042_2386]

170. 6-carboxy-5,6,7,8-tetrahydropterin synthase, EC 4.1.2.50
   2-Amino-4-hydroxy-6-(erythro-1,2,3-trihydroxypropyl)dihydropteridine triphosphate + H2O => Acetaldehyde + 6-carboxy-5,6,7,8-tetrahydropterin + H+ + Inorganic triphosphate  (cytosol)
   Genes: EC042_2960

171. 7-deaza-7-carboxyguanine synthase, EC 4.3.99.3
   6-carboxy-5,6,7,8-tetrahydropterin + H+ => 7-deaza-7-carboxyguanine + Ammonium  (cytosol)

172. 7-cyano-7-carbaguanine synthase, EC 6.3.4.20
   ATP + 7-deaza-7-carboxyguanine + Ammonium => ADP + H2O + H+ + Phosphate + 7-cyano-7-carbaguanine  (cytosol)
   Genes: queC [EC042_0482]

173. 7-cyano-7-deazaguanine reductase, EC 1.7.1.13
   3 H+ + 2 NADPH + 7-cyano-7-carbaguanine => 2 NADP+ + 7-aminomethyl-7-deazaguanine  (cytosol)
   Genes: queF [EC042_2992]

174. Dihydroneopterin triphosphate 2'-epimerase, EC 5.1.99.
   2-Amino-4-hydroxy-6-(erythro-1,2,3-trihydroxypropyl)dihydropteridine triphosphate <=> Dihydromonapterin-triphosphate  (cytosol)
   Genes: folX [EC042_2544]

175. Dihydroneopterin triphosphate pyrophosphatase, EC 3.6.1.67
   2-Amino-4-hydroxy-6-(erythro-1,2,3-trihydroxypropyl)dihydropteridine triphosphate + H2O => Dihydroneopterin monophosphate + H+ + Diphosphate  (cytosol)
   Genes: mutT [EC042_0100] or nudB [EC042_2032]

176. Dihydroneopterin monophosphate dephosphorylase, EC 3.6.1.-
   Dihydroneopterin monophosphate + H2O => Dihydroneopterin + Phosphate  (cytosol)

177. Dihydroneopterin aldolase reversible, EC 4.1.2.25
   Dihydroneopterin <=> 6-hydroxymethyl dihydropterin + Glycolaldehyde  (cytosol)
   Genes: folB [EC042_3352]

178. 6-hydroxymethyl-dihydropterin pyrophosphokinase, EC 2.7.6.3
   6-hydroxymethyl dihydropterin + ATP => 6-hydroxymethyl-dihydropterin pyrophosphate + AMP + H+  (cytosol)
   Genes: folK [EC042_0142]

179. Dihydroneopterin epimerase
   Dihydroneopterin <=> Dihydromonapterin  (cytosol)
   Genes: folB [EC042_3352]

180. Dihydromonapterin reductase
   Dihydromonapterin + H+ + NADPH => NADP+ + Tetrahydromonapterin  (cytosol)
   Genes: EC042_1774

181. GTP cyclohydrolase II (25drapp), EC 3.5.4.25
   GTP + 3 H2O => 2,5-Diamino-6-(ribosylamino)-4-(3H)-pyrimidinone 5'-phosphate + Formate + 2 H+ + Diphosphate  (cytosol)
   Genes: ribA [EC042_1402]

182. Diaminohydroxyphosphoribosylaminopryrimidine deaminase (25drapp), EC 3.5.4.26
   2,5-Diamino-6-(ribosylamino)-4-(3H)-pyrimidinone 5'-phosphate + H2O + H+ => 5-Amino-6-(5'-phosphoribosylamino)uracil + Ammonium  (cytosol)
   Genes: ribD [EC042_0449]

183. 5-amino-6-(5-phosphoribosylamino)uracil reductase, EC 1.1.1.193
   5-Amino-6-(5'-phosphoribosylamino)uracil + H+ + NADPH => 5-Amino-6-(5'-phosphoribitylamino)uracil + NADP+  (cytosol)
   Genes: ribD [EC042_0449]

184. Pyrimidine phosphatase, EC 3.1.3.104, 3.1.3.-
   5-Amino-6-(5'-phosphoribitylamino)uracil + H2O => 4-(1-D-Ribitylamino)-5-aminouracil + Phosphate  (cytosol)

185. GTP diphosphokinase, EC 2.7.6.5
   ATP + GTP => AMP + Guanosine 3'-diphosphate 5'-triphosphate + H+  (cytosol)
   Genes: relA [EC042_2981]

186. Guanosine 3'-diphosphate 5'-triphosphate 3'-diphosphatase, EC 3.1.7.2
   Guanosine 3'-diphosphate 5'-triphosphate + H2O => GTP + Diphosphate  (cytosol)
   Genes: spoT [EC042_3983]

187. Guanosine-5'-triphosphate,3'-diphosphate diphosphatase, EC 3.6.1.40, 3.6.1.11
   Guanosine 3'-diphosphate 5'-triphosphate + H2O => H+ + Phosphate + Guanosine 3',5'-bis(diphosphate)  (cytosol)
   Genes: gppA [EC042_4156]

188. Hydroxyethylthiazole kinase, EC 2.7.1.50
   4-Methyl-5-(2-hydroxyethyl)-thiazole + ATP => 4-Methyl-5-(2-phosphoethyl)-thiazole + ADP + H+  (cytosol)
   Genes: thiM [EC042_2336]

189. Hydroxymethylpyrimidine kinase (ATP), EC 2.7.1.49
   4-Amino-5-hydroxymethyl-2-methylpyrimidine + ATP => 4-Amino-2-methyl-5-phosphomethylpyrimidine + ADP + H+  (cytosol)
   Genes: thiD [EC042_2335] or pdxK [EC042_2627]

190. Lipoate-ATP adenylate transferase, EC 6.3.1.20, 2.7.7.63
   ATP + Lipoate => Lipoyl-AMP + Diphosphate  (cytosol)
   Genes: lplA [EC042_4883]

191. Lipoyl-adenylate protein ligase
   Lipoyl-AMP => AMP + Lipoate (protein bound)  (cytosol)
   Genes: lplA [EC042_4883]

192. Isochorismate synthase, EC 5.4.4.2
   Chorismate <=> Isochorismate  (cytosol)
   Genes: menF [EC042_2509]

193. Isochorismatase, EC 3.3.2.1
   H2O + Isochorismate => 2,3-Dihydro-2,3-dihydroxybenzoate + Pyruvate  (cytosol)
   Genes: entB [EC042_0633]

194. Lipoyl(octanoyl) transferase
   H+ + Octanoyl-ACP (n-C8:0ACP) => Acyl carrier protein + Octanoate (protein bound)  (cytosol)
   Genes: lipB [EC042_0665]

195. Isochorismate synthase, EC 5.4.4.2
   Chorismate => Isochorismate  (cytosol)
   Genes: entC [EC042_0631]

196. Malonyl-CoA methyltransferase
   S-Adenosyl-L-methionine + Malonyl CoA => S-Adenosyl-L-homocysteine + Malonyl-CoA methyl ester  (cytosol)
   Genes: bioC [EC042_0860]

197. 3-Oxo-glutaryl-[ACP] methyl ester synthase
   H+ + Malonyl-[acyl-carrier protein] + Malonyl-CoA methyl ester => CO2 + CoA + 3-Oxo-glutaryl-[acyl-carrier protein] methyl ester  (cytosol)
   Genes: fabH [EC042_1161]

198. 3-Oxo-glutaryl-[ACP] methyl ester reductase
   H+ + NADPH + 3-Oxo-glutaryl-[acyl-carrier protein] methyl ester => 3-Hydroxyglutaryl-[acyl-carrier protein] methyl ester + NADP+  (cytosol)
   Genes: fabG [EC042_1163]

199. 3-Oxo-glutaryl-[ACP] methyl ester dehydratase, EC 4.2.1.59
   3-Hydroxyglutaryl-[acyl-carrier protein] methyl ester => Enoylglutaryl-[acyl-carrier protein] methyl ester + H2O  (cytosol)
   Genes: fabZ [EC042_0178]

200. Enoylglutaryl-[ACP] methyl ester reductase, EC 1.3.1.10
   Enoylglutaryl-[acyl-carrier protein] methyl ester + H+ + NADPH => Glutaryl-[acyl-carrier protein] methyl ester + NADP+  (cytosol)
   Genes: fabI [EC042_1414]

201. 3-Oxo-pimeloyl-[ACP] methyl ester synthase
   Glutaryl-[acyl-carrier protein] methyl ester + H+ + Malonyl-[acyl-carrier protein] => Acyl carrier protein + CO2 + 3-Oxo-pimeloyl-[acyl-carrier protein] methyl ester  (cytosol)
   Genes: fabB [EC042_2564]

202. 3-Oxo-pimeloyl-[ACP] methyl ester reductase
   H+ + NADPH + 3-Oxo-pimeloyl-[acyl-carrier protein] methyl ester => 3-Hydroxypimeloyl-[acyl-carrier protein] methyl ester + NADP+  (cytosol)
   Genes: fabG [EC042_1163]

203. 3-Oxo-pimeloyl-[ACP] methyl ester dehydratase, EC 4.2.1.59
   3-Hydroxypimeloyl-[acyl-carrier protein] methyl ester => Enoylpimeloyl-[acyl-carrier protein] methyl ester + H2O  (cytosol)
   Genes: fabZ [EC042_0178]

204. Enoylpimeloyl-[ACP] methyl ester reductase, EC 1.3.1.10
   Enoylpimeloyl-[acyl-carrier protein] methyl ester + H+ + NADPH => NADP+ + Pimeloyl-[acyl-carrier protein] methyl ester  (cytosol)
   Genes: fabI [EC042_1414]

205. Pimeloyl-[ACP] methyl ester esterase, EC 3.1.1.85
   H2O + Pimeloyl-[acyl-carrier protein] methyl ester => Methanol + Pimeloyl-[acyl-carrier protein]  (cytosol)
   Genes: bioH [EC042_3673]

206. 3-methyl-2-oxobutanoate hydroxymethyltransferase, EC 2.1.2.11
   3-Methyl-2-oxobutanoate + H2O + 5,10-Methylenetetrahydrofolate => 2-Dehydropantoate + 5,6,7,8-Tetrahydrofolate  (cytosol)
   Genes: panB [EC042_0135]

207. 2-dehydropantoate 2-reductase, EC 1.1.1.169
   2-Dehydropantoate + H+ + NADPH => NADP+ + (R)-Pantoate  (cytosol)
   Genes: panE [EC042_0463] or ilvC [EC042_4152]

208. NAD diphosphatase, EC 3.6.1.22, 3.6.1.9
   H2O + NAD+ => AMP + 2 H+ + NMN  (cytosol)
   Genes: nudC [EC042_4363] or ligA [EC042_2620]

209. Nicotinamide-nucleotide adenylyltransferase, EC 2.7.7.18, 2.7.7.1
   ATP + H+ + NMN => NAD+ + Diphosphate  (cytosol)
   Genes: nadR [EC042_4887] or nadD [EC042_0674]

210. Nicotinamide-nucleotide amidase, EC 3.5.1.42
   H2O + NMN => Ammonium + Nicotinate D-ribonucleotide  (cytosol)

211. NMN nucleosidase, EC 3.2.2.14
   H2O + NMN => H+ + Nicotinamide + Alpha-D-Ribose 5-phosphate  (cytosol)

212. Nicotinamidase, EC 3.5.1.19
   H2O + Nicotinamide => Nicotinate + Ammonium  (cytosol)
   Genes: pncA [EC042_1934]

213. NAD kinase, EC 2.7.1.23
   ATP + NAD+ => ADP + H+ + NADP+  (cytosol)
   Genes: ppnK [EC042_2814]

214. NAD nucleosidase, EC 3.5.1.-, 3.2.2.5, 3.2.2.6
   H2O + NAD+ => ADPribose + H+ + Nicotinamide  (cytosol)

215. NADP phosphatase, EC 3.1.3.2, 3.1.3.-, 3.1.3.1
   H2O + NADP+ => NAD+ + Phosphate  (cytosol)

216. NAD synthase (nh3), EC 6.3.5.1, 6.3.1.5
   ATP + Deamino-NAD+ + Ammonium => AMP + H+ + NAD+ + Diphosphate  (cytosol)
   Genes: nadE [EC042_1905]

217. Octanoate non-lipoylated apo domain ligase
   ATP + H+ + Octanoate (n-C8:0) => AMP + Octanoate (protein bound) + Diphosphate  (cytosol)
   Genes: lplA [EC042_4883]

218. O-succinylbenzoate-CoA ligase, EC 6.2.1.26
   ATP + CoA + O-Succinylbenzoate => AMP + Diphosphate + O-Succinylbenzoyl-CoA  (cytosol)
   Genes: menE [EC042_2504]

219. 1,4-dihydroxy-2-napthoyl-CoA synthase
   H+ + O-Succinylbenzoyl-CoA => 1,4-dihydroxy-2-napthoyl-CoA + H2O  (cytosol)
   Genes: menB [EC042_2506]

220. 1,4-dihydroxy-2-napthoyl-CoA thioesterase
   1,4-dihydroxy-2-napthoyl-CoA + H2O => CoA + 1,4-Dihydroxy-2-naphthoate + H+  (cytosol)
   Genes: EC042_0762

221. Naphthoate synthase, EC 4.1.3.36
   O-Succinylbenzoyl-CoA => CoA + 1,4-Dihydroxy-2-naphthoate  (cytosol)
   Genes: menB [EC042_2506]

222. Thiamine kinase, EC 2.7.1.89
   ATP + Thiamin => ADP + H+ + Thiamin monophosphate  (cytosol)
   Genes: thiK [EC042_1176]

223. Nmn hydrolysis, EC 3.1.3.5, 3.1.3.-
   H2O + NMN => Phosphate + N Ribosylnicotinamide  (extracellular space)
   Genes: EC042_2960

224. Biotin sulfoxide reductase
   D-biotin d-sulfoxide + H+ + NADH => Biotin + H2O + NAD+  (cytosol)
   Genes: bisC [EC042_3857]

225. Ribosylnicotinamide kinase, EC 2.7.1.22
   ATP + N Ribosylnicotinamide => ADP + H+ + NMN  (cytosol)
   Genes: nadR [EC042_4887]

226. Biotin sulfoxide reductase, EC 1.-.-.-
   D-biotin d-sulfoxide + H+ + NADPH => Biotin + H2O + NADP+  (cytosol)
   Genes: bisC [EC042_3857]

227. Tyrosine lyase, EC 4.1.99.19
   S-Adenosyl-L-methionine + NADPH + L-Tyrosine => P-Cresol + 5'-Deoxyadenosine + Dehydroglycine + H+ + L-Methionine + NADP+  (cytosol)
   Genes: thiG [EC042_4358]